Organism: Mus musculus

Ligands in cell-cell communication lists:
1. Apln (Apelin): listed by Baccin 2020, Cain 2020, CellChatDB v2, CellTalkDB, ConnectomeDB2025, LIANA mouse consensus, NicheNet v1, OmniPath ligrecextra, Skelly 2018, Yuzwa 2016; APELIN signalling; secreted signaling; KEGG: mmu04371; stimulation; secreted ligand; curators' verdict: correct; PMID 30736911, 10617103, 10777510, 11336787, 12603839, 12939143, 15341513, 9792798, 16189514, 38428423, 10802050
2. Apela (Apelin receptor early endogenous ligand): listed by CellChatDB v2, CellTalkDB, ConnectomeDB2025, OmniPath ligrecextra; APJ signalling; secreted signaling; inferred from the human pair; stimulation; PMID 25995451, 29357134, 26611206, 28663440, 24316148, 29079036, 25639753, 28137936, 35817871
3. Agt (Angiotensinogen): listed by NicheNet v1; predicted
4. Anxa1 (Annexin A1): listed by NicheNet v1; predicted
5. App (Amyloid-beta precursor protein): listed by NicheNet v1; predicted
6. C3 (Complement C3): listed by NicheNet v1; predicted
7. Ccl19 (C-C motif chemokine 19): listed by NicheNet v1; predicted
8. Ccl20 (C-C motif chemokine 20): listed by NicheNet v1; predicted
9. Ccl21a (C-C motif chemokine 21a): listed by NicheNet v1; predicted
10. Ccl25 (C-C motif chemokine 25): listed by NicheNet v1; predicted
11. Ccl28 (C-C motif chemokine 28): listed by NicheNet v1; predicted
12. Ccl5 (C-C motif chemokine 5): listed by NicheNet v1; predicted
13. Cort (Cortistatin): listed by NicheNet v1; predicted
14. Cxcl1 (Growth-regulated alpha protein): listed by NicheNet v1; predicted
15. Cxcl10 (C-X-C motif chemokine 10): listed by NicheNet v1; predicted
16. Cxcl11 (C-X-C motif chemokine 11): listed by NicheNet v1; predicted
17. Cxcl12 (Stromal cell-derived factor 1): listed by NicheNet v1; predicted
18. Cxcl13 (C-X-C motif chemokine 13): listed by NicheNet v1; predicted
19. Cxcl16 (C-X-C motif chemokine 16): listed by NicheNet v1; predicted
20. Cxcl2 (C-X-C motif chemokine 2): listed by NicheNet v1; predicted
21. Cxcl5 (C-X-C motif chemokine 5): listed by NicheNet v1; predicted
22. Cxcl9 (C-X-C motif chemokine 9): listed by NicheNet v1; predicted
23. Gal (Galanin peptides): listed by NicheNet v1; predicted
24. Gm13306: listed by NicheNet v1; predicted
25. Hc: listed by NicheNet v1; predicted
26. Hebp1 (Heme-binding protein 1): listed by NicheNet v1; predicted
27. Insl5 (Insulin-like peptide INSL5): listed by NicheNet v1; predicted
28. Kng1 (Kininogen-1): listed by NicheNet v1; predicted
29. Nms (Neuromedin-S): listed by NicheNet v1; predicted
30. Nmu (Neuromedin-U): listed by NicheNet v1; predicted
31. Npb (Neuropeptide B): listed by NicheNet v1; predicted
32. Npw: listed by NicheNet v1; predicted
33. Npy (Pro-neuropeptide Y): listed by NicheNet v1; predicted
34. Pdyn (Proenkephalin-B): listed by NicheNet v1; predicted
35. Penk (Proenkephalin-A): listed by NicheNet v1; predicted
36. Pf4 (Platelet factor 4): listed by NicheNet v1; predicted
37. Pmch (Pro-MCH): listed by NicheNet v1; predicted
38. Pnoc (Prepronociceptin): listed by NicheNet v1; predicted
39. Pomc (Pro-opiomelanocortin): listed by NicheNet v1; predicted
40. Ppbp: listed by NicheNet v1; predicted
41. Ppy (Pancreatic polypeptide prohormone): listed by NicheNet v1; predicted
42. Pyy (Peptide YY): listed by NicheNet v1; predicted
43. Rln3 (Relaxin-3): listed by NicheNet v1; predicted
44. Saa1 (Serum amyloid A-1 protein): listed by NicheNet v1; predicted
45. Sst (Somatostatin): listed by NicheNet v1; predicted

Receptor: Aplnr
Protein name: Apelin receptor